Regulon: T-box(Ala) regulon
Species: Streptococcus pneumoniae TIGR4
Database: RegPrecise 3
Biological process: Amino acid metabolism
Effector: Ala-tRNA
Regulator family: RF00230
Regulog: T-box(Ala) - Streptococcaceae
Regulator type: RNA regulatory element
Size: 2 genes in 1 operons
Method: comparative genomics reconstruction; positions are relative to the first gene's start codon

Regulated operons:
Operon COG4894-alaS
  Element: TAAGAAAGTTGAGAA... at -188 (score 54.7)
  COG4894 (SP_1384): hypothetical protein
  alaS (SP_1383): Alanyl-tRNA synthetase (EC 6.1.1.7)
